MNXR184723: reaction in the MetaNetX namespace

Reaction: decanoate (MNXM1043) + ATP (MNXM3) + ACP (MNXM740696) = diphosphate (MNXM11) + AMP (MNXM728294)
Not balanced or not checked.

The same reaction in each source database:
- ModelSEED rxn42635: ATP + Decanoate + ACP = PPi + AMP
